Reaction: Morphine + UDP-glucuronate <=> Morphine-3-glucuronide + UDP
KEGG reaction R08262

[Equation]
Morphine + UDP-glucuronate <=> Morphine-3-glucuronide + UDP

[Compounds]
- UDP (C00015, C9H14N2O12P2)
- UDP-glucuronate (C00167, C15H22N2O18P2)
- Morphine (C01516, C17H19NO3)
- Morphine-3-glucuronide (C16643, C23H27NO9)

[Substrate-product pairs]
- UDP / UDP-glucuronate (RC00005)
- Morphine / Morphine-3-glucuronide (RC00171)

[Pathways]
- Drug metabolism - cytochrome P450 (map00982)

[Enzymes]
- glucuronosyltransferase (EC 2.4.1.17)

[Orthologs]
- glucuronosyltransferase (UGT, K00699): human UGT2B11, UGT2A1, UGT2B28, UGT1A10, UGT1A8, UGT1A7, UGT1A6, UGT1A5, UGT1A9, UGT1A4, UGT1A1, UGT1A3, UGT2A2, UGT2B4, UGT2B7, UGT2B10, UGT2B15, UGT2B17, UGT2A3

[Comment]
- UGT2B7
